Automatic matches of the figure's words to Homo sapiens gene names (unchecked): CRAT, AGPAT1, FASN, KIN, CYP1B1, ELOVL3, ALOX15B, ACOT2, GAL, PPARA, ESR2, FADS1, HSD3B1, THRSP, ACSBG1, INSIG1, LPIN1, SOAT1, FADS2

Caption: To interrogate known interactions amongst the 25 lipid metabolic process genes that are co-regulated in PN and NN skin and the three transcription factors that show enriched numbers of binding sites in the promoters of these genes, we utilized Genomatix BiblioSphere to build gene interaction networks. Two of the enriched transcription factors, PPARA and ESR, connected most (17/25) of the genes in an extended network.
Paper: Global Gene Expression Analysis Reveals Evidence for Decreased Lipid Biosynthesis and Increased Innate Immunity in Uninvolved Psoriatic Skin. Johann E. Gudjonsson, et al. J Invest Dermatol. ;129(12):2795-2804. PMC2783967, F6
Pathway figure: Global Gene Expression Analysis Reveals Evidence for Decreased Lipid Biosynthesis and Increased Innate Immunity in Uninvolved Psoriatic Skin
